Organism: Bos taurus
Type: enzyme
General function: Involved in retinal binding
Specific function: Transports retinoic acid to the nucleus. Regulates the access of retinoic acid to the nuclear retinoic acid receptors (By similarity).

## Associated metabolites
Vitamin A; Retinal; Retinoic acid; 9-cis-Retinoic acid; Retinoyl b-glucuronide; 13-cis-Retinoic acid

Protein: Cellular retinoic acid-binding protein 2 (gene CRABP2, UniProt Q5PXY7, BMDBP01888)